# Basal body;Centrosome;Plasma membrane
Organism: Homo sapiens
Source: HPA subcellular, main location

Members (3):
ENKD1, MME, TACR1